TPTE (Homo sapiens): relations recorded in Comparative Toxicogenomics Database

TPTE is affected by Resveratrol [PMID 19167446]; benzo[a]pyrene [PMID 27901495]; cadmium atom [PMID 24376830]; coumestrol [PMID 19167446]; folic acid [PMID 21867686]; valproic acid [PMID 29154799].